Glutathione peroxidase 2 (gene GPX2, UniProt P18283, HMDBP00833, locus 14q24.1); also called GPRP-2, GPx-2, GPx-GI, GSHPx-2, GSHPx-GI, Gastrointestinal glutathione peroxidase, Glutathione peroxidase-gastrointestinal, Glutathione peroxidase-related protein 2

Organism: Homo sapiens
Type: enzyme
EC: 1.11.1.9, 1.11.1.12
Location: Cytoplasm
General function: Involved in glutathione peroxidase activity
Specific function: Could play a major role in protecting mammals from the toxicity of ingested organic hydroperoxides. Tert-butyl hydroperoxide, cumene hydroperoxide and linoleic acid hydroperoxide but not phosphatidycholine hydroperoxide, can act as acceptors.
Domains: GSHPx (PF00255)

Reactions:
reaction R00274 (experimental data)
reaction R07034 (experimental data)
reaction R07035 (experimental data)

Pathways:
Arachidonic acid metabolism (map00590); Glutathione metabolism (map00480)

Associated metabolites:
Glutathione (PMID 17510403); 5(S)-Hydroperoxyeicosatetraenoic acid; Selenium; Water; Hydrogen peroxide; Oxidized glutathione; 15-HETE; 15(S)-HPETE; 5-HETE; 5-HPETE; Selenocysteine; Cumene hydroperoxide; Tert-butyl hydroperoxide

Gene Ontology:
Biological process: response to symbiotic bacterium; response to oxidative stress; temperature homeostasis; interaction with symbiont; negative regulation of inflammatory response to antigenic stimulus
Cellular component: nucleus; cytoplasm
Function: antioxidant activity; peroxidase activity; glutathione peroxidase activity
Molecular function: electron carrier activity; glutathione peroxidase activity
Process: metabolic process; response to oxidative stress; response to stress; response to stimulus; oxidation reduction

References:
PMID 15489334, PMID 12508121, PMID 2388849, PMID 8428933, PMID 10806356